Pathway: L-alanine degradation via dehydrogenase pathway
Organism: Mycolicibacterium smegmatis (strain ATCC 700084 / mc(2)155) (Mycobacterium smegmatis)

Class: Amino-acid degradation

Sub-pathway: NH(3) and pyruvate from L-alanine
Step 1 of 1: Alanine dehydrogenase, gene ald (MSMEG_2659), UniProt A0QVQ8, EC 1.4.1.1
  L-alanine + NAD(+) + H2O = pyruvate + NH4(+) + NADH + H(+) [RHEA:18405] PMID:12193615, PMID:9785446
  Location: Cytoplasm
